Ortholog: spore coat protein JC
KEGG ortholog K06334
Symbol: cotJC

## Functional classification
  KEGG Orthology (KO) > Not Included in Pathway or Brite > Unclassified: signaling and cellular processes > Cell growth

## Genes in model organisms
  Bacillus subtilis subsp. subtilis 168: cotJC

## References
  Henriques AO et al. Characterization of cotJ, a sigma E-controlled operon affecting the polypeptide composition of the coat of Bacillus subtilis spores. J Bacteriol 177:3394-406 (1995) PMID:7768848
